Organism: Homo sapiens
Category: Drug Action

## Compounds and other labels in the diagram
Estriol

Pathway: Estriol Drug Metabolism Action Pathway (SMP0143896, PW145564)